Organism: Shigella boydii serotype 18 (strain CDC 3083-94 / BS512)

Sub-pathway: (R)-pantoate from 3-methyl-2-oxobutanoate
Step 1 of 2: 3-methyl-2-oxobutanoate hydroxymethyltransferase, gene panB (SbBS512_E0127), UniProt B2U2Y1, EC 2.1.2.11
  (6R)-5,10-methylene-5,6,7,8-tetrahydrofolate + 3-methyl-2-oxobutanoate + H2O = 2-dehydropantoate + (6S)-5,6,7,8-tetrahydrofolate [RHEA:11824]
  Cofactors: Mg(2+)
  Location: Cytoplasm
  Evidence for the pathway: by sequence model

Sub-pathway: beta-alanine from L-aspartate
Step 1 of 1: Aspartate 1-decarboxylase, gene panD (SbBS512_E0124), UniProt B2U2X8, EC 4.1.1.11
  L-aspartate + H(+) = beta-alanine + CO2 [RHEA:19497]
  Cofactors: pyruvate
  Location: Cytoplasm
  Evidence for the pathway: by sequence model

Sub-pathway: (R)-pantothenate from (R)-pantoate and beta-alanine
Step 1 of 1: Pantothenate synthetase, gene panC (SbBS512_E0126), UniProt B2U2Y0, EC 6.3.2.1
  (R)-pantoate + beta-alanine + ATP = (R)-pantothenate + AMP + diphosphate + H(+) [RHEA:10912]
  Location: Cytoplasm
  Function: Catalyzes the condensation of pantoate with beta-alanine in an ATP-dependent reaction via a pantoyl-adenylate intermediate.
  Evidence for the pathway: by sequence model

Pathway: (R)-pantothenate biosynthesis (cofactor biosynthesis) in Shigella boydii serotype 18 (strain CDC 3083-94 / BS512).
